alisol B 23-acetate
Rattus norvegicus, Comparative Toxicogenomics Database, MeSH C526957

Alisol B 23-acetate results in decreased expression of protein:
- Ace, Acta2, Agt, AGTR1, Bcl2, Col1a1, Fn1, Ren, S100a4, Vim (PMID 32547719)

Alisol B 23-acetate results in increased expression of protein:
- Bax, Cdh1, Cldn1, CYC, Ocln, Smad7 (PMID 32547719)
- Clu, Havcr1 (PMID 28408883)

Alisol B 23-acetate results in decreased expression of mRNA:
- Acta2, Col1a1, Fn1, S100a4, Vim (PMID 32547719)

Alisol B 23-acetate results in increased cleavage of protein:
- Casp3, Casp9 (PMID 32547719)

Alisol B 23-acetate results in decreased phosphorylation of protein:
- Mapk1, Smad3 (PMID 32547719)

Alisol B 23-acetate results in increased expression of mRNA:
- Cdh1 (PMID 32547719)

Interactions in context:
- alisol B 23-acetate inhibits the reaction [Transforming Growth Factor beta1 results in increased expression of ACTA2 protein] (PMID 32547719)
- [alisol A co-treated with alisol A 24-acetate co-treated with alisol B co-treated with alisol B 23-acetate co-treated with alisol C 23-acetate co-treated with alisol F co-treated with alisol F 24-acetate] results in decreased expression of ARRDC3 mRNA (PMID 33035272)
- alisol B 23-acetate inhibits the reaction [Transforming Growth Factor beta1 results in decreased expression of CDH1 protein] (PMID 32547719)
- [alisol A co-treated with alisol A 24-acetate co-treated with alisol B co-treated with alisol B 23-acetate co-treated with alisol C 23-acetate co-treated with alisol F co-treated with alisol F 24-acetate] results in increased expression of CHAC1 mRNA (PMID 33035272)
- alisol B 23-acetate inhibits the reaction [Transforming Growth Factor beta1 results in increased expression of COL1A1 protein] (PMID 32547719)
- alisol B 23-acetate inhibits the reaction [Transforming Growth Factor beta1 results in increased expression of and results in increased phosphorylation of CTNNB1 protein] (PMID 32547719)
- alisol B 23-acetate inhibits the reaction [Lipopolysaccharides results in increased expression of CYBB protein] (PMID 31707400)
- [alisol A co-treated with alisol A 24-acetate co-treated with alisol B co-treated with alisol B 23-acetate co-treated with alisol C 23-acetate co-treated with alisol F co-treated with alisol F 24-acetate] results in decreased expression of CYP4A2 mRNA (PMID 33035272)
- [alisol A co-treated with alisol A 24-acetate co-treated with alisol B co-treated with alisol B 23-acetate co-treated with alisol C 23-acetate co-treated with alisol F co-treated with alisol F 24-acetate] results in increased expression of FABP12 mRNA (PMID 33035272)
- [alisol A co-treated with alisol A 24-acetate co-treated with alisol B co-treated with alisol B 23-acetate co-treated with alisol C 23-acetate co-treated with alisol F co-treated with alisol F 24-acetate] results in increased expression of FAM13A mRNA (PMID 33035272)
- alisol B 23-acetate inhibits the reaction [Transforming Growth Factor beta1 results in increased expression of FN1 protein] (PMID 32547719)
- [alisol A co-treated with alisol A 24-acetate co-treated with alisol B co-treated with alisol B 23-acetate co-treated with alisol C 23-acetate co-treated with alisol F co-treated with alisol F 24-acetate] results in decreased expression of GGT1 mRNA (PMID 33035272)
- [alisol A co-treated with alisol A 24-acetate co-treated with alisol B co-treated with alisol B 23-acetate co-treated with alisol C 23-acetate co-treated with alisol F co-treated with alisol F 24-acetate] results in increased expression of GREB1L mRNA (PMID 33035272)
- [alisol A co-treated with alisol A 24-acetate co-treated with alisol B co-treated with alisol B 23-acetate co-treated with alisol C 23-acetate co-treated with alisol F co-treated with alisol F 24-acetate] results in increased expression of HBA-A3 mRNA (PMID 33035272)
- [alisol A co-treated with alisol A 24-acetate co-treated with alisol B co-treated with alisol B 23-acetate co-treated with alisol C 23-acetate co-treated with alisol F co-treated with alisol F 24-acetate] results in increased expression of INSIG1 mRNA (PMID 33035272)
- [alisol A co-treated with alisol A 24-acetate co-treated with alisol B co-treated with alisol B 23-acetate co-treated with alisol C 23-acetate co-treated with alisol F co-treated with alisol F 24-acetate] results in decreased expression of KRT20 mRNA (PMID 33035272)
- [alisol A co-treated with alisol A 24-acetate co-treated with alisol B co-treated with alisol B 23-acetate co-treated with alisol C 23-acetate co-treated with alisol F co-treated with alisol F 24-acetate] results in decreased expression of LOX mRNA (PMID 33035272)
- alisol B 23-acetate inhibits the reaction [Lipopolysaccharides results in increased phosphorylation of MAPK1 protein] (PMID 31707400)
- alisol B 23-acetate inhibits the reaction [Lipopolysaccharides results in increased phosphorylation of MAPK14 protein] (PMID 31707400)
- [alisol A co-treated with alisol A 24-acetate co-treated with alisol B co-treated with alisol B 23-acetate co-treated with alisol C 23-acetate co-treated with alisol F co-treated with alisol F 24-acetate] results in increased expression of MAPK7 mRNA (PMID 33035272)
- [alisol A co-treated with alisol A 24-acetate co-treated with alisol B co-treated with alisol B 23-acetate co-treated with alisol C 23-acetate co-treated with alisol F co-treated with alisol F 24-acetate] results in increased expression of MCPT10 mRNA (PMID 33035272)
- [alisol A co-treated with alisol A 24-acetate co-treated with alisol B co-treated with alisol B 23-acetate co-treated with alisol C 23-acetate co-treated with alisol F co-treated with alisol F 24-acetate] results in increased expression of MPP7 mRNA (PMID 33035272)
- [alisol A co-treated with alisol A 24-acetate co-treated with alisol B co-treated with alisol B 23-acetate co-treated with alisol C 23-acetate co-treated with alisol F co-treated with alisol F 24-acetate] results in decreased expression of MYBL1 mRNA (PMID 33035272)
- [alisol A co-treated with alisol A 24-acetate co-treated with alisol B co-treated with alisol B 23-acetate co-treated with alisol C 23-acetate co-treated with alisol F co-treated with alisol F 24-acetate] results in increased expression of NOCT mRNA (PMID 33035272)
- [alisol A co-treated with alisol A 24-acetate co-treated with alisol B co-treated with alisol B 23-acetate co-treated with alisol C 23-acetate co-treated with alisol F co-treated with alisol F 24-acetate] results in decreased expression of NR1D1 mRNA (PMID 33035272)
- alisol B 23-acetate inhibits the reaction [Transforming Growth Factor beta1 results in increased expression of S100A4 protein] (PMID 32547719)
- [alisol A co-treated with alisol A 24-acetate co-treated with alisol B co-treated with alisol B 23-acetate co-treated with alisol C 23-acetate co-treated with alisol F co-treated with alisol F 24-acetate] results in decreased expression of S100A9 mRNA (PMID 33035272)
- alisol B 23-acetate results in decreased expression of and results in decreased phosphorylation of SMAD2 protein (PMID 32547719)
- alisol B 23-acetate inhibits the reaction [Transforming Growth Factor beta1 results in increased phosphorylation of SMAD3 protein] (PMID 32547719)
- alisol B 23-acetate results in decreased expression of and results in decreased phosphorylation of SMAD3 protein (PMID 32547719)
- alisol B 23-acetate inhibits the reaction [Transforming Growth Factor beta1 results in decreased expression of SMAD7 protein] (PMID 32547719)
- alisol B 23-acetate inhibits the reaction [Lipopolysaccharides results in increased expression of TLR4 protein] (PMID 31707400)
- alisol B 23-acetate inhibits the reaction [Transforming Growth Factor beta1 results in increased expression of VIM protein] (PMID 32547719)
- [alisol A co-treated with alisol A 24-acetate co-treated with alisol B co-treated with alisol B 23-acetate co-treated with alisol C 23-acetate co-treated with alisol F co-treated with alisol F 24-acetate] results in decreased expression of VXN mRNA (PMID 33035272)
- alisol B 23-acetate inhibits the reaction [Transforming Growth Factor beta1 results in increased expression of WNT1 protein] (PMID 32547719)

Effects on cell and tissue processes:
- alisol B 23-acetate inhibits the reaction [Lipopolysaccharides results in increased negative regulation of cell growth], in Heart (PMID 31707400)
- [[alisol A co-treated with alisol A 24-acetate co-treated with alisol B co-treated with alisol B 23-acetate co-treated with alisol C 23-acetate co-treated with alisol F co-treated with alisol F 24-acetate] results in increased negative regulation of cholesterol biosynthetic process] which results in decreased abundance of Cholesterol, in Serum (PMID 33035272)
- [[alisol A co-treated with alisol A 24-acetate co-treated with alisol B co-treated with alisol B 23-acetate co-treated with alisol C 23-acetate co-treated with alisol F co-treated with alisol F 24-acetate] results in increased negative regulation of cholesterol biosynthetic process] which results in decreased abundance of Cholesterol, LDL, in Serum (PMID 33035272)
- alisol B 23-acetate results in increased positive regulation of apoptotic process, in Kidney (PMID 32547719)
- alisol B 23-acetate results in increased positive regulation of inflammatory response, in Kidney (PMID 28408883)
- alisol B 23-acetate inhibits the reaction [Lipopolysaccharides results in increased positive regulation of reactive oxygen species biosynthetic process], in Heart (PMID 31707400)
